Response of A549 cells exposed to crocidolite
Novel functional view of the crocidolite asbestos-treated A549 human lung epithelial transcriptome reveals an intricate network of pathways with opposing functions. Joan M Hevel, et al. BMC Genomics. 2008;9:376-376. PMC2533023, F5

Pathway analysis of representative genes involved in the response of A549 cells exposed to crocidolite. In (A) the top five scoring networks were merged to create a cellular model consisting of ~150 genes for which expression levels changed ± 2-fold and demonstrated p-values less than 0.01. Nodes representing genes are colored red for upregulation or blue for downregulation and the intensity of the color reflects the degree of up- or downregulation. Lines connecting the nodes are indicators of interactions found in the knowledge database or current literature. In (B) and (C) the networks surrounding PTGS2, SMARCA4, and PTEN have been expanded for clarity. In (D) the relationship between E2F1 and TNF is observed.

Candidate Homo sapiens genes, from OCR of the figure and alias matching: IL11, IL6, FST, GREM1, STC2, ADM, GDF15, VEGFC, PTHLH, VGF, PLAU, TNFRSF10B, FN1, PLAUR, NTRK3, GEM, STX3, CXCL2, CXCL3, IRAK2, MAP2K6, PEA15, SPHK1, TRIB1, STX1A, HSPA1B, BCL2L11, HRK, GADD45B, RGS2, NR4A2, AHR, THRA, TNFRSF12A, LIG4, PPP1R15A, LYST, TNFAIP3, DDIT3, KLF4, LIMA1, TIPARP, MYC, ATF3, LATS2, PIM3, KLF6, TFAP2C, RUNX2, CITED2, BCL6, GADD45A, BIRC3, BTG1, ING1, FOXD1, NEDD4L, DUSP6, RND3, SOCS3, PTGS2, SOCS2, ITGAD, RARA, SMARCA4, PTEN, HLTF, E2F1, TNF, LHB
Candidate Mus musculus genes, from OCR of the figure and alias matching: Il11, Il6, Fst, Grem1, Stc2, Adm, Gdf15, Vegfc, Pthlh, Vgf, Plau, Tnfrsf10b, Fn1, Plaur, Ntrk3, Gem, Stx3, Cxcl2, Cxcl3, Irak2, ras, Map2k6, Sphk1, Trib1, Stx1a, Hspa1b, Bcl2l11, Hrk, Gadd45b, Rgs2, Nr4a2, Ahr, Thra, Tnfrsf12a, Lig4, Ppp1r15a, Lyst, Tnfaip3, Ddit3, Klf4, Lima1, Tiparp, Myc, Atf3, Lats2, Pim3, Klf6, Tfap2c, Runx2, Cited2, Bcl6, H3, Gadd45a, Birc3, Btg1, Ing1, Apk, Foxd1, Nedd4l, Dusp6, Rnd3, Socs3, Ptgs2, Sod2, Socs2, Itgad, Rara, Smarca4, Pten, Hltf, E2f1, Tnf, Lhb, mic
